MNXR167680: reaction in the MetaNetX namespace

Reaction: 3-oxo-(11Z)-octadecenoyl-CoA (MNXM1103981) + CO2 (MNXM13) + CoA (MNXM727276) = malonyl-CoA (MNXM1106093) + (9Z)-hexadecenoyl-CoA (MNXM1364251) + H(+) (MNXM1)
Mass and charge balanced.
Compounds:
- 3-oxo-(11Z)-octadecenoyl-CoA (MNXM1103981; chebi:76555), C39H62N7O18P3S, charge -4, SMILES CCCCCC/C=C\CCCCCCCC(=O)CC(=O)SCCNC(=O)CCNC(=O)[C@H](O)C(C)(C)COP(=O)([O-])OP(=O)([O-])OC[C@H]1O[C@@H](N2C=NC3=C2N=CN=C3N)[C@H](O)[C@@H]1OP(=O)([O-])[O-]
- CO2 (MNXM13; chebi:16526), CO2, charge 0, SMILES O=C=O
- CoA (MNXM727276; chebi:57287), C21H32N7O16P3S, charge -4, SMILES CC(C)(COP(=O)([O-])OP(=O)([O-])OC[C@H]1O[C@@H](N2C=NC3=C2N=CN=C3N)[C@H](O)[C@@H]1OP(=O)([O-])[O-])[C@@H](O)C(=O)NCCC(=O)NCCS
- malonyl-CoA (MNXM1106093; chebi:57384), C24H33N7O19P3S, charge -5, SMILES CC(C)(COP(=O)([O-])OP(=O)([O-])OC[C@H]1O[C@@H](N2C=NC3=C2N=CN=C3N)[C@H](O)[C@@H]1OP(=O)([O-])[O-])[C@@H](O)C(=O)NCCC(=O)NCCSC(=O)CC(=O)[O-]
- (9Z)-hexadecenoyl-CoA (MNXM1364251; chebi:61540), C37H60N7O17P3S, charge -4, SMILES CCCCCC/C=C\CCCCCCCC(=O)SCCNC(=O)CCNC(=O)[C@H](O)C(C)(C)COP(=O)([O-])OP(=O)([O-])OC[C@H]1O[C@@H](N2C=NC3=C2N=CN=C3N)[C@H](O)[C@@H]1OP(=O)([O-])[O-]
- H(+) (MNXM1; mnx:PROTON), H, charge 1, SMILES [H+]

The same reaction in each source database:
- Rhea 39675: (9Z)-hexadecenoyl-CoA + malonyl-CoA + H(+) = 3-oxo-(11Z)-octadecenoyl-CoA + CO2 + CoA
